a 1-(9Z-octadecenoyl)-2-acyl-sn-glycero-3-phosphocholine (cpd41011) in ModelSEED biochemistry

formula C27H51NO8PR, charge 0; SMILES *C(=O)O[C@H](COC(=O)CCCCCCC/C=C\CCCCCCCC)COP(=O)([O-])OCC[N+](C)(C)C

Synonyms: 1-(9Z)-octadecenoyl-2-acyl-sn-glycero-3-phosphocholine; a 1-oleoyl-2-acyl-sn-glycero-3-phosphocholine; a 1-oleoyl-2-acyl-phosphatidylcholine

MetaCyc 1-Oleoyl-PC; ChEBI 78421

Formed in:
- Sphingomyelin + 1-(9Z-octadecenoyl)-2-acyl-sn-3-glycerol <=> an N-acylsphing-4-enine + a 1-(9Z-octadecenoyl)-2-acyl-sn-glycero-3-phosphocholine (rxn51705)
Consumed in:
- H2O + a 1-(9Z-octadecenoyl)-2-acyl-sn-glycero-3-phosphocholine <=> H+ + Oleate + a 2-acyl-sn-glycero-3-phosphocholine (rxn51431)
- H2O + a 1-(9Z-octadecenoyl)-2-acyl-sn-glycero-3-phosphocholine <=> Carboxylic acid + 1-Oleoylglycerophosphocholine (rxn55180)